A compound

[Properties]
  Formula: C10H16O
  Exact mass: 152.1201
  Mol weight: 152.23

[Reactions]
  this compound <=> (Z)-2-Methyl-5-isopropylhexa-2,5-dienal (R04040, EC 5.5.1.10)
  alpha-Pinene + NADH + H+ + Oxygen <=> this compound + NAD+ + H2O (R06406, EC 1.14.13.-)

[Pathways]
  Pinene, camphor and geraniol degradation (map00907)

[Classification]
  Lipids > PR  Prenol lipids > PR01 Isoprenoids > PR0102 C10 isoprenoids (monoterpenes) > PR010212 Bicyclic monoterpenoids
  Phytochemical compounds > Terpenoids > Monoterpenoids (C10) > Cyclic monoterpenes

This compound is alpha-Pinene-oxide.
KEGG compound C02759

[Cross-references]
  CAS: 72936-74-4
  PubChem: 5716
  ChEBI: 29060
  LIPIDMAPS: LMPR0102120007
  KNApSAcK: C00034794
  J-GLOBAL: J909.024J
